Endometriosis-Associated Angiogenesis and Anti-angiogenic Therapy for Endometriosis
Endometriosis-Associated Angiogenesis and Anti-angiogenic Therapy for Endometriosis. Monica S. Chung, et al. Front Glob Womens Health. 2022;3:856316. PMC9016174, F1

Schematic diagram of VEGF expression by Estradiol (E2) and Estrogen Receptors (ERs) through the Wnt/β-catenin signaling pathway. E2 promotes the direct binding of ERα to the Estrogen Response Element (ERE) site of the β-catenin promotor, enhancing its expression (). E2 also activates the Phosphoinositide 3-kinases (PI3Ks)/AKT serine-threonine protein kinase (AKT) axis, which inactivates Glycogen synthase kinase (GSK) 3β through phosphorylation. The inhibited β-catenin destruction complex, which consists of APC regulator of WNT signaling pathways (APC) and Axis Inhibition Protein (AXIN), decreases β-catenin degradation. Accumulated β-Catenin enters the nucleus to bind to transcription factor 3/lymphoid enhancing binding factor 1 (TCF3/LEF1), enhancing VEGF expression (). ERα and ERβ also directly bind to the VEGF promoter region and increase VEGF expression upon E2 activation (–).

Candidate Homo sapiens genes, from OCR of the figure and alias matching: CTNNB1, APC, GSK3B
